SynGO synapse annotation of Eif4e
Organism: Rattus norvegicus
Type: Gene Ontology causal activity model
Rationale: Localization of eIF4E in the synaptic region (lipid draft and PSD fraction) of the rat cerebral cortex at the electron microscopic level. 25/9/2017 Pim - The authors describe localization of patches of high labeling at many sites in the spine sometimes associated witht the PSD. Because of this 'traveling' appearance I decided not to propose annotation to the more specific term 'postsynaptic density'.. Experimental description: Wistar rats (males, 6 weeks old)
Gene products: Eif4e

Annotated activities:
1. activity of Eif4e [PMID 12711090]
   occurs in: postsynapse (part of glutamatergic synapse (part of hippocampal formation)) [PMID 12711090]
2. activity of Eif4e [PMID 12711090]
   occurs in: postsynapse (part of glutamatergic synapse (part of cerebral cortex)) [PMID 12711090]